2-C-methyl-D-erythritol 4-phosphate cytidylyltransferase (gene ISPD, UniProt Q8A0U8, HMDBP12213); also called 4-diphosphocytidyl-2C-methyl-D-erythritol synthase, MEP cytidylyltransferase, MCT

Organism: Bacteroides thetaiotaomicron VPI-5482
EC: 2.7.7.60
Specific function: Catalyzes the formation of 4-diphosphocytidyl-2-C-methyl-D-erythritol from CTP and 2-C-methyl-D-erythritol 4-phosphate (MEP).
Domains: IspD (PF01128)

Associated metabolites:
2-C-Methyl-D-erythritol

Pathways:
Biosynthesis of secondary metabolites (map01110); isopentenyl diphosphate biosynthesis via DXP pathway; Terpenoid backbone biosynthesis (map00900)

Gene Ontology:
Biological process: terpenoid biosynthetic process; isopentenyl diphosphate biosynthetic process, methylerythritol 4-phosphate pathway
Molecular function: 2-C-methyl-D-erythritol 4-phosphate cytidylyltransferase activity

References:
PMID 12663928